Compound: 3,6-Anhydro-D-galactonate
KEGG compound C23219

[Properties]
- Formula: C6H10O6
- Exact mass: 178.0477
- Mol weight: 178.14

[Reactions]
- 3,6-Anhydrogalactose + NAD+ + H2O <=> 3,6-Anhydro-D-galactonate + NADH + H+ (R13756, EC 1.2.1.-)
- 3,6-Anhydrogalactose + NADP+ + H2O <=> 3,6-Anhydro-D-galactonate + NADPH + H+ (R13757, EC 1.2.1.-)
- 3,6-Anhydro-D-galactonate <=> 2-Dehydro-3-deoxy-D-galactonate (R13758, EC 5.5.1.-)

[Pathways]
- Galactose metabolism (map00052)

[Cross-references]
- PubChem: 530846665
